SELENOP: pathway-derived functional interactions
Reactome functional interaction network. Organism: Homo sapiens.

- SELENOP is acted on by [expression control] TAL1.